Assembly Of The HIV Virion

Organism: Homo sapiens
Source: Reactome R-HSA-175474; GO: virion assembly (GO:0019068)

Virion assembly packages all the components required for infectivity. These steps include two copies of the positive sense genomic viral RNA, cellular tRNALys, the viral envelope (Env) protein, the Gag polyprotein, and the three viral enzymes: protease (PR), reverse transcriptase (RT), and integrase (IN). The viral enzymes are packaged as domains within the Gag-Pro-Pol polyprotein.

Part of: Late Phase of HIV Life Cycle
Child pathways:
- Synthesis And Processing Of GAG, GAGPOL Polyproteins
- Synthesis and processing of ENV and VPU

Steps:

1. Packaging of HIV virion on the host cell plasma membrane
HIV-1 RNA homodimer [cytosol] + REV (P04618) protein [cytosol] + tRNA-Lysine3 [cytosol] + monoubiquitinated N-myristoyl GAG (P04591) protein [plasma membrane] + Trimeric gp120:gp41 oligomer [plasma membrane] + VPR [cytosol] + GAG-POL Polyprotein (P04585) [plasma membrane] + PPIA [cytosol] + VPU (P05919) [plasma membrane] + VIF (P69723) protein [cytosol] + myristoylated nef [cytosol] → Assembling HIV virion [plasma membrane]
Gag assembly leads to formation of the immature lattice. The Gag molecules in the immature virion are extended and oriented radially, with their amino-terminal MA domains bound to the inner membrane leaflet and their carboxy- terminal p6 domains facing the interior of the particle. The GAGPol Pro molecules have arrived at the site of viral assembly in fewer numbers than the Gag protein (20:1). The trimeric gp41:gp120 complex is brought to the plasma membrane by the host vesicular transport system. Only 7-14 trimers per virion. VPU has followed the same ER:Golgi path. Vif, Nef, and Vpr are packaged along with the the HIV genome.
Where:
  HIV-1 RNA homodimer = complex of 2 HIV-1 RNA template (EMBL:AF033819)
  monoubiquitinated N-myristoyl GAG (P04591) protein = complex of N-myristoyl GAG, ubiquitin
  N-myristoyl GAG: with N-myristoylglycine at 1
  ubiquitin = any of RPS27A(1-76), UBA52(1-76), UBB(1-76), UBB(77-152), UBB(153-228), UBC(1-76), UBC(77-152), UBC(153-228), UBC(229-304), UBC(305-380), UBC(381-456), UBC(457-532), UBC(533-608), UBC(609-684)
  Trimeric gp120:gp41 oligomer = complex of 3 gp41 homotrimer, 3 gp120 homotrimer
  gp41 homotrimer = complex of 3 Transmembrane protein gp41 (P04578) (env)
  gp120 homotrimer = complex of 3 Surface protein gp120 (P04578) (env)
  myristoylated nef: with N-myristoylglycine at 1
  Assembling HIV virion = complex of VPU (P05919) protein, HIV-1 RNA homodimer, REV (P04618) protein, tRNA-Lysine3, monoubiquitinated N-myristoyl GAG (P04591) protein, VPR, Trimeric gp120:gp41 oligomer, GAG-POL Polyprotein (P04585), PPIA, VIF (P69723) protein, myristoylated nef
References, PMID: 22762019

Participating genes (sub-pathways included) (16): FURIN, MVB12A, MVB12B, NMT2, PPIA, RPS27A, TSG101, UBA52, UBAP1, UBB, UBC, VPS28, VPS37A, VPS37B, VPS37C, VPS37D
Human immunodeficiency virus 1 genes: EMBL:AF033819
HIV-1 M:B_HXB2R genes: env, gag, gag-pol, nef, rev, vif, vpr, vpu